A compound

## Properties
Formula: C39H68N7O17P3S
Exact mass: 1031.3605
Mol weight: 1031.98

## Pathways
Biosynthesis of unsaturated fatty acids (map01040)

## Classification
Lipids > FA  Fatty acyls > FA07 Fatty esters > FA0705 Fatty acyl CoAs

Name of this compound: cis-Vaccenoyl-CoA
KEGG compound C21945
Also called: (11Z)-Octadecenoyl-CoA

## Cross-references
PubChem: 376218978
